A KEGG ortholog group

## Functional classification
  KEGG Orthology (KO) > Not Included in Pathway or Brite > Unclassified: metabolism > Amino acid metabolism

The ortholog described above: putative L-cysteine desulfidase
KEGG ortholog K26607
Symbol: cyuA

## Genes in model organisms
  Escherichia coli K-12 MG1655: cyuA

## Cross-references
  COG: COG3681

## References
  Loddeke M et al. Anaerobic Cysteine Degradation and Potential Metabolic Coordination in Salmonella enterica and Escherichia coli. J Bacteriol 199:JB.00117-17 (2017) PMID:28607157
  Shimada T et al. Transcription factor DecR (YbaO) controls detoxification of L-cysteine in Escherichia coli. Microbiology (Reading) 162:1698-1707 (2016) PMID:27435271
